Class: enzyme

Members:
- mitogen-activated protein kinase kinase kinase 12: MAP3K12 (mitogen-activated protein kinase kinase kinase 12)
- mitogen-activated protein kinase kinase kinase 13: MAP3K13 (mitogen-activated protein kinase kinase kinase 13)

Target family: LZK subfamily